Possible Homo sapiens genes, matched automatically to the figure's text: SLC1A5, SLC7A11, GPX4, GCLC, GCLM, VIT, STARD7, GCH1, DHCR7, KEAP1, BACH1, TXN, CUL3, FTH1, EIF2A, ATF4
Possible Mus musculus genes, matched automatically to the figure's text: Slc1a5, Slc7a11, Gpx4, Gclc, Gclm, Vit, Stard7, Gch1, Dhcr7, Keap1, Bach1, Cul3, 106821731, H20, Fth1, ur, Eif2a, Atf4

Caption: Cellular antioxidant defense systems. (A) SLC7A11-GPX4-GSH axis; (B) FSP1-NAD(P)H-CoQ axis; (C) GCH1-BH4 axis, cholesterol and mevalonate pathway; (D) NRF2 dependent redox signaling. Created in BioRender.com. 7DHC: 7-dehydrocholesterol; ATF4: activating transcription factor 4; BACH1: BTB and CNC homology 1; BH2: dihydrobiopterin; BH4: tetrahydrobiopterin; BSO: buthionine sulfoximine; CoQ10: coenzyme Q10 (ubiquinone-10); DFHR: dihydrofolate reductase; DHCR7: 7-dehydrocholesterol reductase; eIF2a: eukaryotic initiation factor 2 alpha; FSP1: ferroptosis suppressor protein 1; GCH1: GTP cyclohydrolase 1; GCLC: glutamate-cysteine ligase catalytic subunit; GCLM: glutamate-cysteine ligase modifier subunit; GPX4: glutathione peroxidase 4; GSH: glutathione (reduced); GSSG: glutathione disulfide (oxidized glutathione); HRI: heme-regulated inhibitor (EIF2AK1); KEAP1: Kelch-like ECH associated; NRF2: nuclear factor (erythroid-derived 2)-like 2 protein; PRDX: peroxiredoxin; PUFA-PL-OH: polyunsaturated fatty acid-phospholipid alcohol (hydroxyl); PUFA-PLO: polyunsaturated fatty acid-phospholipid olefinic (unsaturated); PUFA-PLOO: polyunsaturated fatty acid-phospholipid peroxyl; SLC1A5: solute carrier family 1 member 5 (glutamine transporter); SLC7A11: solute carrier family 7 member 11 (cystine/glutamate antiporter, xCT); STARD7: StAR-related lipid transfer domain containing 7; TXN: thioredoxin; TXNRD: thioredoxin reductase; ZC3H12A: zinc finger CCCH-type containing 12A
Paper: Iron: Regulation, redox homeostasis, and ferroptosis in cancer. Chesta Jain, et al. Ferroptosis Oxid Stress. 2026;2(3). PMC13148413, F5
Pathway figure: Cellular antioxidant defense systems
